Extracellular Signal-Regulated Kinase Mitogen-Activated Protein Kinase Pathway in Osteoblasts
The Extracellular Signal-Regulated Kinase Mitogen-Activated Protein Kinase Pathway in Osteoblasts. Matthew B. Greenblatt, et al. J Bone Metab. 2022 Feb;29(1):1-15. PMC8948490, F1

A diagram of extracellular signal-regulated kinase (ERK) mitogen-activated protein kinase (MAPK) signaling pathways in osteoblasts. Noteworthy inhibitors, including both clinical drugs and tool compounds, are indicated. NF1, neurofibromatosis type 1; GDP, guanosine diphosphate; GTP, guanosine triphosphate; MAP3K, mitogen-activated protein kinase kinase kinase; MAP2K, mitogen-activated protein kinase kinase; MEKK2, mitogen-activated protein kinase kinase kinase 2; MLK3, mixed-lineage kinase 3; MEK, mitogen-activated protein kinase kinase; CREB, cAMP response element-binding protein; RSK2, p90 ribosomal S6 kinase; Runx2, Runt-related transcription factor 2.

Candidate Homo sapiens genes, from OCR of the figure and alias matching: NF1, RUNX2, RHO, CDC42
Candidate Mus musculus genes, from OCR of the figure and alias matching: ras, Nf1, Runx2, Rho, Cdc42
